MNXR99680: IV3-a-NeuAc,III3-a-Fuc-nLc4Cer exchange

Reaction: IV3-a-NeuAc,III3-a-Fuc-nLc4Cer [side 1] = IV3-a-NeuAc,III3-a-Fuc-nLc4Cer [side 2]
Mass and charge balanced. Transport between compartments.

The same reaction in each source database:
- BiGG EX_fucacngal14acglcgalgluside_hs_e (IV3-a-NeuAc,III3-a-Fuc-nLc4Cer exchange): IV3-a-NeuAc,III3-a-Fuc-nLc4Cer [model boundary] = IV3-a-NeuAc,III3-a-Fuc-nLc4Cer [extracellular]
- BiGG FUCACNGAL14ACGLCGALGLUSIDEte (Blood group intracellular transport): IV3-a-NeuAc,III3-a-Fuc-nLc4Cer [cytosol] = IV3-a-NeuAc,III3-a-Fuc-nLc4Cer [extracellular]
- BiGG FUCACNGAL14ACGLCGALGLUSIDEtg (Blood group intracellular transport): IV3-a-NeuAc,III3-a-Fuc-nLc4Cer [cytosol] = IV3-a-NeuAc,III3-a-Fuc-nLc4Cer [Golgi]
